L-aspartyl-[protein] + NAD(+) = 4-O-(ADP-D-ribosyl)-L-aspartyl-[protein] + nicotinamide
Rhea reaction RHEA:54424

Participants:
- L-aspartyl-[protein]: GENERIC:9867; reactive part L-aspartate residue (CHEBI:29961)
- NAD(+) [NAD(1−)]: CHEBI:57540; formula C21H26N7O14P2, charge -1; SMILES NC(=O)c1ccc[n+]([C@@H]2O[C@H](COP(=O)([O-])OP(=O)([O-])OC[C@H]3O[C@@H](n4cnc5c(N)ncnc54)[C@H](O)[C@@H]3O)[C@@H](O)[C@H]2O)c1
- 4-O-(ADP-D-ribosyl)-L-aspartyl-[protein]: GENERIC:13832; reactive part 4-O-(ADP-D-ribosyl)-L-aspartyl residue (CHEBI:138102)
- nicotinamide: CHEBI:17154; formula C6H6N2O, charge 0; SMILES NC(=O)c1cccnc1
Reaction SMILES (left to right): *N[C@@H](CC(=O)[O-])C(*)=O.NC(=O)C1=CC=C[N+]([C@@H]2O[C@H](COP(=O)([O-])OP(=O)([O-])OC[C@H]3O[C@@H](N4C=NC5=C4N=CN=C5N)[C@H](O)[C@@H]3O)[C@@H](O)[C@H]2O)=C1>>*N[C@@H](CC(=O)OC1O[C@H](COP(=O)([O-])OP(=O)([O-])OC[C@H]2O[C@@H](N3C=NC4=C3N=CN=C4N)[C@H](O)[C@@H]2O)[C@@H](O)[C@H]1O)C(*)=O.NC(=O)C1=CC=CN=C1
Status: approved, chemically balanced.
Gene Ontology function: GO:0140806 NAD+-protein-aspartate ADP-ribosyltransferase activity

Enzymes curated in Swiss-Prot (56 proteins, 21 organisms):
- Homo sapiens (Human): TNKS, Poly [ADP-ribose] polymerase tankyrase-1 (O95271; physiological direction left-to-right; curator inference); PARP1, Poly [ADP-ribose] polymerase 1 (P09874; physiological direction left-to-right; experimental; PMID:19764761, PMID:25043379, PMID:35460603); PARP6, Protein mono-ADP-ribosyltransferase PARP6 (Q2NL67; experimental; PMID:25043379); PARP15, Protein mono-ADP-ribosyltransferase PARP15 (Q460N3; physiological direction left-to-right; by similarity); PARP10, Protein mono-ADP-ribosyltransferase PARP10 (Q53GL7; physiological direction left-to-right; experimental; PMID:18851833); TIPARP, Protein mono-ADP-ribosyltransferase TIPARP (Q7Z3E1; experimental; PMID:30373764); PARP16, Protein mono-ADP-ribosyltransferase PARP16 (Q8N5Y8; physiological direction left-to-right; experimental; PMID:25043379, PMID:34314702); PARP12, Protein mono-ADP-ribosyltransferase PARP12 (Q9H0J9; physiological direction left-to-right; experimental; PMID:25043379); TNKS2, Poly [ADP-ribose] polymerase tankyrase-2 (Q9H2K2; physiological direction left-to-right; curator inference); PARP11, Protein mono-ADP-ribosyltransferase PARP11 (Q9NR21; physiological direction left-to-right; experimental; PMID:25043379); PARP2, Poly [ADP-ribose] polymerase 2 (Q9UGN5; physiological direction left-to-right; experimental; PMID:25043379); PARP4, Protein mono-ADP-ribosyltransferase PARP4 (Q9UKK3; curator inference); PARP3, Protein mono-ADP-ribosyltransferase PARP3 (Q9Y6F1; physiological direction left-to-right; experimental; PMID:20064938, PMID:25043379)
- Mus musculus (Mouse): Parp4, Protein mono-ADP-ribosyltransferase PARP4 (E9PYK3; by similarity); Parp2, Poly [ADP-ribose] polymerase 2 (O88554; by similarity); Parp1, Poly [ADP-ribose] polymerase 1 (P11103; physiological direction left-to-right; experimental; PMID:32822587); Tnks2, Poly [ADP-ribose] polymerase tankyrase-2 (Q3UES3; physiological direction left-to-right; curator inference); Parp3, Protein mono-ADP-ribosyltransferase PARP3 (Q3ULW8; by similarity); Parp6, Protein mono-ADP-ribosyltransferase PARP6 (Q6P6P7; by similarity); Tnks, Poly [ADP-ribose] polymerase tankyrase-1 (Q6PFX9; curator inference); Parp16, Protein mono-ADP-ribosyltransferase PARP16 (Q7TMM8; by similarity); Parp12, Protein mono-ADP-ribosyltransferase PARP12 (Q8BZ20; physiological direction left-to-right; by similarity); Tiparp, Protein mono-ADP-ribosyltransferase TIPARP (Q8C1B2; by similarity); Parp11, Protein mono-ADP-ribosyltransferase PARP11 (Q8CFF0; by similarity); Parp10, Protein mono-ADP-ribosyltransferase PARP10 (Q8CIE4; by similarity)
- Staphylococcus aureus (strain Mu50 / ATCC 700699): SAV0326, Protein ADP-ribosyltransferase (A0A0H3JQ59; experimental; PMID:26166706)
- Streptococcus pyogenes serotype M5 (strain Manfredo): SpyM50869, Protein ADP-ribosyltransferase (P0DN71; experimental; PMID:26166706)
- Arabidopsis thaliana (Mouse-ear cress): PARP2, Poly [ADP-ribose] polymerase 2 (Q11207; by similarity); PARP3, Protein ADP-ribosyltransferase PARP3 (Q9FK91; by similarity); PARP1, Poly [ADP-ribose] polymerase 1 (Q9ZP54; by similarity)
- Bos taurus (Bovine): PARP1, Poly [ADP-ribose] polymerase 1 (P18493; physiological direction left-to-right; by similarity)
- Caenorhabditis elegans: parp-2, Poly [ADP-ribose] polymerase 2 (Q09525; physiological direction left-to-right; curator inference); parp-1, Poly [ADP-ribose] polymerase 1 (Q9N4H4; physiological direction left-to-right; curator inference); tank-1, Poly [ADP-ribose] polymerase tankyrase (Q9TXQ1; physiological direction left-to-right; curator inference)
- Cricetulus griseus (Chinese hamster) (Cricetulus barabensis griseus): PARP1, Poly [ADP-ribose] polymerase 1 (Q9R152; physiological direction left-to-right; by similarity)
- Danio rerio (Zebrafish) (Brachydanio rerio): parp1, Poly [ADP-ribose] polymerase 1 (Q5RHR0; physiological direction left-to-right; by similarity)
- Dictyostelium discoideum (Social amoeba): DDB_G0278045, Probable poly [ADP-ribose] polymerase DDB_G0278045 (Q54YW4; curator inference)
- Drosophila melanogaster (Fruit fly): Parp16, Protein mono-ADP-ribosyltransferase Parp16 (A1ZAG4; by similarity); Parp1, Poly [ADP-ribose] polymerase 1 (P35875; by similarity); Tnks, Poly [ADP-ribose] polymerase tankyrase (Q9VBP3; physiological direction left-to-right; curator inference)
- Gallus gallus (Chicken): PARP3, Protein mono-ADP-ribosyltransferase PARP3 (E1BSI0; physiological direction left-to-right; by similarity); PARP1, Poly [ADP-ribose] polymerase 1 (P26446; physiological direction left-to-right; by similarity)
- Glycine max (Soybean) (Glycine hispida): PARP3, Protein ADP-ribosyltransferase PARP3 (Q9SWB4; by similarity)
- Medicago truncatula (Barrel medic) (Medicago tribuloides): PARP3, Protein ADP-ribosyltransferase PARP3 (Q1SGF1; by similarity)
- Oncorhynchus masou (Cherry salmon) (Masu salmon): parp1, Poly [ADP-ribose] polymerase 1 (Q08824; physiological direction left-to-right; by similarity)
- Oryza sativa subsp. japonica (Rice): PARP3, Protein ADP-ribosyltransferase PARP3 (Q0E0Q3; by similarity); PARP2-B, Poly [ADP-ribose] polymerase 2-B (Q0JMY1; by similarity); PARP2-A, Poly [ADP-ribose] polymerase 2-A (Q5Z8Q9; by similarity); PARP1, Poly [ADP-ribose] polymerase 1 (Q7EYV7; by similarity)
- Pongo abelii (Sumatran orangutan) (Pongo pygmaeus abelii): PARP6, Protein mono-ADP-ribosyltransferase PARP6 (Q5RDU4; by similarity)
- Rattus norvegicus (Rat): Parp1, Poly [ADP-ribose] polymerase 1 (P27008; physiological direction left-to-right; by similarity); Parp16, Protein mono-ADP-ribosyltransferase PARP16 (Q5U2Q4; by similarity)
- Sarcophaga peregrina (Flesh fly) (Boettcherisca peregrina): Poly [ADP-ribose] polymerase 1 (Q11208; by similarity)
- Xenopus laevis (African clawed frog): parp1, Poly [ADP-ribose] polymerase 1 (P31669; physiological direction left-to-right; by similarity)
- Zea mays (Maize): PARP2, Poly [ADP-ribose] polymerase 2 (O50017; by similarity); PARP1, Poly [ADP-ribose] polymerase 1 (Q9ZSV1; by similarity)

Literature: PMID:26166706
